Glypican 2 network

Organism: Homo sapiens
Source: NCI-Nature Pathway Interaction Database glypican_2pathway

Outcomes:
- neuron projection morphogenesis: activated by: GPC2/Midkine {active}

Steps (the source gives no order; links and order are inferred where one step's product is used by another):

1. Complex assembly
Equation: Midkine (MDK) [extracellular region] + GPC2 [plasma membrane] → GPC2/Midkine {active} [plasma membrane]
Where:
  GPC2/Midkine {active} = complex of GPC2, Midkine (MDK)
Evidence (PubMed): 12084985
Next: neuron projection morphogenesis

Genes (2): GPC2, MDK